Organism: Homo sapiens
Specific function: Interacts strongly with CDK4 and CDK6. Potent inhibitor. Potential effector of TGF-beta induced cell cycle arrest.

Associated metabolites
TGF-beta

Pathways
Cell cycle (map04110); Cellular senescence (map04218); Cushing syndrome (map04934); FoxO signaling pathway (map04068); Gastric cancer (map05226); Human T-cell leukemia virus 1 infection (map05166); Small cell lung cancer (map05222); TGF-beta signaling pathway (map04350); Viral carcinogenesis (map05203)

Gene Ontology
Biological process: negative regulation of cell proliferation; cellular response to extracellular stimulus; negative regulation of G1/S transition of mitotic cell cycle; regulation of cyclin-dependent protein kinase activity; cell cycle arrest; positive regulation of transcription from RNA polymerase II promoter; G2/M transition of mitotic cell cycle; cellular response to nutrient; cellular senescence; negative regulation of epithelial cell proliferation; spleen development; positive regulation of transforming growth factor beta receptor signaling pathway; megakaryocyte differentiation; negative regulation of phosphorylation; regulation of G0 to G1 transition
Cellular component: cytosol; cytoplasm; nucleus
Molecular function: protein kinase binding; cyclin-dependent protein kinase inhibitor activity

References
PMID 15489334, PMID 15164053, PMID 8001816, PMID 8078588, PMID 8153634, PMID 7882351, PMID 9230210, PMID 10892805

Protein: Cyclin-dependent kinase 4 inhibitor B (gene CDKN2B, UniProt P42772, HMDBP14516); also called Multiple tumor suppressor 2, p14-INK4b, p15-INK4b, MTS-2, p15INK4B